ochratoxin A
Poeciliopsis lucida, Comparative Toxicogenomics Database, MeSH C025589

Effects on cell and tissue processes:
- ochratoxin A results in decreased cell growth, in Liver, Cell Line, Tumor (PMID 30716354)
